PHF3: innate immunity interactions
Curated in InnateDB. Organism: Homo sapiens.

- BMI1 interacts with PHF3 (physical association). coimmunoprecipitation, epithelial cell, prostate gland, PMID 24457600; affinity chromatography technology, PMID 24457600